Reaction: H2O2 + Tyramine <-> H2O + Oxidized donor (SABIO-RK)

Equus caballus: enzyme. Source: Reactivity study on microperoxidase-8 (PMID 14505079).
  H2O2 + Tyramine => H2O + Oxidized donor; tissue heart; rate law Michaelis-Menten; pH 5, 25 °C; concentration(H2O2) 0.013 to 0.09 M, kcat 22.9 ± 1.3 s^-1, concentration(Tyramine) 0 to 0.0375 M, Km(Tyramine) 0.0119 ± 0.0015 M, kcat/Km(Tyramine) 1920 ± 150 M^-1 s^-1, concentration(unknown compound) 5e-06 M